BioModels BIOMD0000000978: Mukandavire2020 - SEIR model of early COVID-19 transmission in South Africa

Organism: Severe acute respiratory syndrome coronavirus 2; Homo sapiens
Publication: PMID 32706790
Annotated as: DOID:0080600

The emergence and fast global spread of COVID-19 has presented one of the greatest public health challenges in modern times with no proven cure or vaccine. Africa is still early in this epidemic, therefore the extent of disease severity is not yet clear. We used a mathematical model to fit to the observed cases of COVID-19 in South Africa to estimate the basic reproductive number and critical vaccination coverage to control the disease for different hypothetical vaccine efficacy scenarios. We also estimated the percentage reduction in effective contacts due to the social distancing measures implemented. Early model estimates show that COVID-19 outbreak in South Africa had a basic reproductive number of 2.95 (95% credible interval [CrI] 2.83–3.33). A vaccine with 70% efficacy had the capacity to contain COVID-19 outbreak but at very higher vaccination coverage 94.44% (95% Crl 92.44–99.92%) with a vaccine of 100% efficacy requiring 66.10% (95% Crl 64.72–69.95%) coverage. Social distancing measures put in place have so far reduced the number of social contacts by 80.31% (95% Crl 79.76–80.85%). These findings suggest that a highly efficacious vaccine would have been required to contain COVID-19 in South Africa. Therefore, the current social distancing measures to reduce contacts will remain key in controlling the infection in the absence of vaccines and other therapeutics.

Compartments: South_Africa (size 1) NCIT:C17151

Species
- Susceptible: initial 3.61969e+07
- Exposed: initial 0; NCIT:C171133
- Infected: initial 2; NCIT:C171133
- Recovered: initial 0

Reactions
1. Susceptible_to_Exposed: Susceptible => Exposed
   modifier: Infected (raises the rate)
   rate = South_Africa * Rate_Law_for_reaction(beta, Susceptible, Infected, N, epsilon)
2. Exposed_to_Infected: Exposed => Infected
   rate = South_Africa * sigma * Exposed
   NCIT:C128320, NCIT:C171133
3. Infected_to_Recovered: Infected => Recovered
   rate = South_Africa * gamma * Infected
   NCIT:C25746

Rules and equations
- Cumulative_cases = Infected + Recovered

Functions
- Rate_Law_for_reaction(beta, S, I, N, epsilon) = (1 - epsilon) * beta * S * I / N

Parameters
beta = 1.3; epsilon = 0; sigma = 0.311; gamma = 0.338983; N = 3.61969e+07; Event_trigger = 1

Initial assignments
- Susceptible = N

Events
- Lockdown: when time > 23, set epsilon = Event_trigger * 0.8031